Penitrem F
KEGG compound C20598

[Properties]
- Formula: C37H44ClNO5
- Exact mass: 617.2908
- Mol weight: 618.20

[Classification]
- Natural toxins > Fungal toxins > Mycotoxins > Indole diterpene alkaloids

[Cross-references]
- CAS: 78213-65-7
- PubChem: 254741167
- ChEBI: 176916
